MNXR154022: 4 Hydroxypentanoate CoA ligase

Reaction: 4 Hydroxypentanoyl CoA (MNXM1091958) + diphosphate (MNXM11) + AMP (MNXM728294) = 4-hydroxy-valeric acid (MNXM1091959) + ATP (MNXM3) + CoA (MNXM727276)
Not balanced or not checked.
Compounds:
- 4 Hydroxypentanoyl CoA (MNXM1091958; biggM:4hptcoa)
- diphosphate (MNXM11; chebi:33019), HO7P2, charge -3, SMILES [H]OP(=O)([O-])OP(=O)([O-])[O-]
- AMP (MNXM728294; chebi:456215), C10H12N5O7P, charge -2, SMILES NC1=NC=NC2=C1N=CN2[C@@H]1O[C@H](COP(=O)([O-])[O-])[C@@H](O)[C@H]1O
- 4-hydroxy-valeric acid (MNXM1091959; chebi:180192), C5H10O3, charge 0, SMILES CC(O)CCC(=O)O
- ATP (MNXM3; chebi:30616), C10H12N5O13P3, charge -4, SMILES NC1=NC=NC2=C1N=CN2[C@@H]1O[C@H](COP(=O)([O-])OP(=O)([O-])OP(=O)([O-])[O-])[C@@H](O)[C@H]1O
- CoA (MNXM727276; chebi:57287), C21H32N7O16P3S, charge -4, SMILES CC(C)(COP(=O)([O-])OP(=O)([O-])OC[C@H]1O[C@@H](N2C=NC3=C2N=CN=C3N)[C@H](O)[C@@H]1OP(=O)([O-])[O-])[C@@H](O)C(=O)NCCC(=O)NCCS

The same reaction in each source database:
- BiGG 4HPTNCOAL (4 Hydroxypentanoate CoA ligase): AMP C10H12N5O7P + Diphosphate + 4 Hydroxypentanoyl CoA = ATP C10H12N5O13P3 + Coenzyme A + 4 Hydroxypentanoate
